Organism: Mus musculus
Source: TRRUST v2
Content: regulatory links found by sentence-based text mining and checked by hand

Repressed targets (4):
- Dspp (dentin sialophosphoprotein): PMID 22508542
- Runx1 (runt related transcription factor 1): PMID 21122804
- Runx2 (runt related transcription factor 2): PMID 16140555
- Stat3 (signal transducer and activator of transcription 3): PMID 17997399

Targets, direction not stated (1):
- Bglap (bone gamma carboxyglutamate protein): PMID 19759027

Transcription factor: Trps1 (transcriptional repressor GATA binding 1)
